Tryptophan metabolism in Homo sapiens
Subsystem of Swainston2016 - Reconstruction of human metabolic network (Recon 2.2) (BioModels MODEL1603150001), a genome-scale metabolic model of Homo sapiens. It holds 68 reactions and 52 genes.

1. 5-Hydroxykynurenamine decarboxy-lyase, EC 4.1.1.28
   H+ + 5-hydroxykynurenine => CO2 + 5-hydroxykynurenamine  (cytoplasm)
   Genes: DDC [HGNC:2719]

2. 5-Hydroxykynurenamine:oxygen oxidoreductase(deaminating)(flavin-containing), EC 1.4.3.4
   dioxygen + 5-hydroxykynurenamine => hydrogen peroxide + ammonium + quinoline-4,6-diol  (cytoplasm)
   Genes: MAOA [HGNC:6833] or MAOB [HGNC:6834]
   Evidence: PMID 15035803, 8920635, 9653080

3. acetyl-CoA C-acetyltransferase, EC 2.3.1.9
   2 acetyl-CoA(4-) <=> coenzyme A(4-) + acetoacetyl-CoA(4-)  (cytoplasm)
   Genes: ACAT2 [HGNC:94]
   Note: JLR- reversible form of ACACT1

4. acetyl-CoA C-acetyltransferase, mitochondrial, EC 2.3.1.9
   2 acetyl-CoA(4-) => coenzyme A(4-) + acetoacetyl-CoA(4-)  (mitochondrion)
   Genes: (HADHA [HGNC:4801] and HADHB [HGNC:4803]) or ACAT1 [HGNC:93]

5. 3-hydroxyacyl-CoA dehydrogenase (acetoacetyl-CoA) (mitochondria), EC 1.1.1.35
   H+ + NADH(2-) + acetoacetyl-CoA(4-) <=> NAD(1-) + (S)-3-hydroxybutanoyl-CoA(4-)  (mitochondrion)
   Genes: HADH [HGNC:4799] or HSD17B10 [HGNC:4800] or (HADHA [HGNC:4801] and HADHB [HGNC:4803])
   Evidence: PMID 17143551, 17143552
   Note: Same as EC 1.1.1.157 SAB mito. some physiological

6. 3-hydroxyacyl-CoA dehydratase (3-hydroxybutanoyl-CoA) (mitochondria), EC 4.2.1.17
   (S)-3-hydroxybutanoyl-CoA(4-) <=> H2O + crotonoyl-CoA(4-)  (mitochondrion)
   Genes: ECHS1 [HGNC:3151] or (HADHA [HGNC:4801] and HADHB [HGNC:4803]) or AUH [HGNC:890]
   Evidence: PMID 7558027

7. 5-Hydroxyindoleacetaldehyde:NAD+ oxidoreductase (mito), EC 1.5.1.12
   H2O + NAD(1-) + (5-hydroxyindol-3-yl)acetaldehyde => 2 H+ + NADH(2-) + (5-hydroxyindol-3-yl)acetic acid  (mitochondrion)
   Genes: ALDH2 [HGNC:404] or ALDH4A1 [HGNC:406] or ALDH1B1 [HGNC:407]
   Evidence: PMID 11306106

8. aldehyde dehydrogenase (indole-3-acetaldehyde, NAD), mitochondrial, EC 1.5.1.12
   H2O + NAD(1-) + indol-3-ylacetaldehyde => 2 H+ + NADH(2-) + indole-3-acetate  (mitochondrion)
   Genes: ALDH2 [HGNC:404] or ALDH4A1 [HGNC:406] or ALDH1B1 [HGNC:407]
   Evidence: PMID 18983992, 18983993, 6377948
   Note: NCD. Presence of cytoplasmic and mitochondrial isozymes of human aldehyde dehydrogenase (E.C. 1.2.1.3). Genetic ref. 8621661 for Delta-1-pyrroline-5-carboxylate dehydrogenase

9. glutaryl-CoA dehydrogenase (mitochondria), EC 1.3.99.7
   H+ + glutaryl-CoA(5-) + FAD => CO2 + crotonoyl-CoA(4-) + FADH2(2-)  (mitochondrion)
   Genes: GCDH [HGNC:4189]
   Note: SAB use of FAD is not certain

10. 3-hydroxyacyl-CoA dehydrogenase (acetoacetyl-CoA) (peroxisome), EC 1.1.1.35
   H+ + NADH(2-) + acetoacetyl-CoA(4-) <=> NAD(1-) + (S)-3-hydroxybutanoyl-CoA(4-)  (peroxisome)
   Genes: EHHADH [HGNC:3247] or HSD17B4 [HGNC:5213]
   Evidence: PMID 10319576, 11111079
   Note: Same as EC 1.1.1.157 SAB x

11. 3-hydroxyacyl-CoA dehydratase (3-hydroxybutanoyl-CoA) (perioxisome), EC 4.2.1.17
   (S)-3-hydroxybutanoyl-CoA(4-) <=> H2O + crotonoyl-CoA(4-)  (peroxisome)
   Genes: ECH1 [HGNC:3149] or EHHADH [HGNC:3247]
   Evidence: PMID 7558027

12. L-Tryptophan decarboxy-lyase, EC 4.1.1.28
   H+ + L-tryptophan => CO2 + tryptaminium  (cytoplasm)
   Genes: DDC [HGNC:2719]
   Evidence: PMID 9924972

13. Tryptamine:oxygen oxidoreductase(deaminating)(flavin-containing), EC 1.4.3.4
   H2O + dioxygen + tryptaminium => hydrogen peroxide + ammonium + indol-3-ylacetaldehyde  (cytoplasm)
   Genes: AOC2 [HGNC:549] or MAOA [HGNC:6833] or MAOB [HGNC:6834] or AOC1 [HGNC:80]
   Evidence: PMID 15035803, 8920635, 9653080, 9924972

14. aldehyde dehydrogenase (indole-3-acetaldehyde, NAD), EC 1.2.1.3
   H2O + NAD(1-) + indol-3-ylacetaldehyde => 2 H+ + NADH(2-) + indole-3-acetate  (cytoplasm)
   Genes: ALDH1A2 [HGNC:15472] or ALDH1A1 [HGNC:402] or ALDH3A2 [HGNC:403] or ALDH9A1 [HGNC:412] or ALDH7A1 [HGNC:877]
   Evidence: PMID 18983992, 18983993, 9884322
   Note: NCD. The formation rate of IAA from IAL was used to measure ALDH activity (9884322). Another ref. 2437936 for human blood aldehyde dehydrogenase

15. RE2133, EC 2.1.1.6
   S-adenosyl-L-methionine + indole-3-acetate => S-adenosyl-L-homocysteine + methyl indole-3-acetate  (cytoplasm)
   Evidence: PMID 8527006

16. 2-Aminomuconate semialdehyde:NAD+ 6-oxidoreductase Tryptophan metabolism EC:1.2.1.32
   H2O + NAD(1-) + 2-aminomuconate 6-semialdehyde(1-) <=> 2 H+ + NADH(2-) + 2-aminomuconate(2-)  (cytoplasm)

17. 2-aminomuconate reductase, EC 1.5.1.-
   H2O + H+ + NADPH(4-) + 2-aminomuconate(2-) => ammonium + NADP(3-) + 2-oxoadipate(2-)  (cytoplasm)
   Note: not sure about name NCD

18. 2-oxoadipate shuttle (cytosol/mitochondria)
   2-oxoglutarate(2-) [mitochondrion] + 2-oxoadipate(2-) [cytoplasm] <=> 2-oxoglutarate(2-) [cytoplasm] + 2-oxoadipate(2-) [mitochondrion]
   Genes: SLC25A21 [HGNC:14411]
   Evidence: PMID 11083877
   Note: SAB PMID 11083877

19. 3-Hydroxy-L-kynurenine:2-oxoglutarate aminotransferase, EC 2.6.1.7
   2-oxoglutarate(2-) + 3-hydroxy-L-kynurenine => 4-(2-Amino-3-hydroxyphenyl)-2,4-dioxobutanoate + L-glutamate(1-)  (cytoplasm)
   Genes: KYAT1 [HGNC:1564] or AADAT [HGNC:17929]
   Evidence: PMID 13357462

20. Spontaneous reaction
   H2O + Xanthurenic acid <=> 4-(2-Amino-3-hydroxyphenyl)-2,4-dioxobutanoate  (cytoplasm)
   Evidence: PMID 18124509, 6027578

21. RE1233, EC 2.6.1.7
   2-oxoglutarate(2-) + L-kynurenine <=> H2O + L-glutamate(1-) + kynurenate  (cytoplasm)
   Genes: KYAT1 [HGNC:1564]
   Evidence: PMID 10756023
   Note: IT - removed H[c] on right hand side

22. RE2349, EC 2.6.1.7
   2-oxoglutarate(2-) + 3-hydroxy-L-kynurenine <=> H2O + L-glutamate(1-) + Xanthurenic acid  (cytoplasm)
   Genes: KYAT1 [HGNC:1564]
   Evidence: PMID 10559215, 8908429
   Note: IT - removed H[c] on right hand side even though no charged formula for Kegg compound but same as reaction RE1233C

23. RE2594
   Xanthurenic acid <=> H+ + oxoxanthurenate  (cytoplasm)
   Evidence: PMID 8908429, 8986443

24. RE2596
   2-oxoglutarate(2-) + 3-hydroxykynurenine-O-beta-D-glucoside <=> H2O + L-glutamate(1-) + xanthurenate-8-O-beta-D-glucoside  (cytoplasm)
   Evidence: PMID 10409626

25. L-Kynurenine:2-oxoglutarate aminotransferase, EC 2.6.1.7
   2-oxoglutarate(2-) + L-kynurenine => L-glutamate(1-) + 4-(2-aminophenyl)-2,4-dioxobutanoate  (cytoplasm)
   Genes: KYAT1 [HGNC:1564] or AADAT [HGNC:17929]
   Evidence: PMID 15016471

26. 4-(2-Aminophenyl)-2,4-dioxobutanoate dehydratase
   4-(2-aminophenyl)-2,4-dioxobutanoate => H2O + kynurenate  (cytoplasm)
   Evidence: PMID 15016471, 16008534
   Note: SAB name is a guess

27. RE1711, EC 1.1.1.1
   NADP(3-) + 5-hydroxytryptophol <=> H+ + NADPH(4-) + (5-hydroxyindol-3-yl)acetaldehyde  (cytoplasm)
   Evidence: PMID 10336614

28. 5-Hydroxyindoleacetaldehyde:oxygen oxidoreductase, EC 1.2.3.1
   H2O + dioxygen + (5-hydroxyindol-3-yl)acetaldehyde => hydrogen peroxide + H+ + (5-hydroxyindol-3-yl)acetic acid  (cytoplasm)
   Genes: AOX1 [HGNC:553]
   Evidence: PMID 11306106
   Note: SAB questionable--balanced, but h2o2 production is based on an obscure comment in entrez

29. S-Adenosyl-L-methionine:N-acetylserotonin O-methyltransferase, EC 2.1.1.4
   S-adenosyl-L-methionine + (5-hydroxyindol-3-yl)acetic acid => S-adenosyl-L-homocysteine + 5-Methoxyindoleacetate  (cytoplasm)
   Genes: ASMT [HGNC:750]
   Evidence: PMID 7989373, 8397829, 8574683
   Note: SAB. Genetic and Biochemical

30. 5-Hydroxyindoleacetaldehyde:NAD+ oxidoreductase Tryptophan metabolism EC:1.2.1.3
   H2O + NAD(1-) + (5-hydroxyindol-3-yl)acetaldehyde <=> 2 H+ + NADH(2-) + (5-hydroxyindol-3-yl)acetic acid  (cytoplasm)
   Genes: ALDH3A2 [HGNC:403] or ALDH1B1 [HGNC:407] or ALDH9A1 [HGNC:412] or ALDH7A1 [HGNC:877]
   Evidence: PMID 8155713, 8605195

31. RE2442
   H+ + NADH(2-) + 3-hydroxykynurenine-O-beta-D-glucoside <=> ammonium + NAD(1-) + 4-(2-amino-3-hydroxyphenyl)-4-oxobutanoic acid O-glucoside  (cytoplasm)
   Evidence: PMID 10409626

32. kynurenine 3-monooxygenase, EC 1.14.13.9
   dioxygen + H+ + NADPH(4-) + L-kynurenine => H2O + NADP(3-) + 3-hydroxy-L-kynurenine  (cytoplasm)
   Genes: KMO [HGNC:6381]
   Evidence: PMID 9237672

33. 3-Hydroxykynurenamine decarboxy-lyase, EC 4.1.1.-
   H+ + 3-hydroxy-L-kynurenine => CO2 + 3-Hydroxykynurenamine  (cytoplasm)
   Genes: DDC [HGNC:2719]
   Note: SAB made up name

34. 3-Hydroxykynurenamine:oxygen oxidoreductase(deaminating)(flavin-containing), EC 1.4.3.4
   dioxygen + 3-Hydroxykynurenamine => hydrogen peroxide + ammonium + quinoline-4,8-diol  (cytoplasm)
   Genes: MAOA [HGNC:6833] or MAOB [HGNC:6834]
   Evidence: PMID 15035803, 8920635, 9653080

35. 3-Hydroxy-L-kynurenine hydrolase, EC 3.7.1.3
   H2O + 3-hydroxy-L-kynurenine => 3-hydroxyanthranilate + L-alanine  (cytoplasm)
   Genes: KYNU [HGNC:6469]
   Evidence: PMID 9180257

36. 3-hydroxyanthranilate 3,4-dioxygenase, EC 1.13.11.6
   dioxygen + 3-hydroxyanthranilate => H+ + cis,cis-2-amino-3-(3-oxoprop-1-enyl)but-2-enedioate  (cytoplasm)
   Genes: HAAO [HGNC:4796]
   Evidence: PMID 7514594

37. picolinic acid decarboxylase, EC 4.1.1.45
   H+ + cis,cis-2-amino-3-(3-oxoprop-1-enyl)but-2-enedioate => CO2 + 2-aminomuconate 6-semialdehyde(1-)  (cytoplasm)
   Genes: ACMSD [HGNC:19288]
   Evidence: PMID 12140278

38. RE0549
   2-aminomuconate 6-semialdehyde(1-) <=> H2O + H+ + picolinic acid  (cytoplasm)
   Evidence: PMID 9291104

39. Quinolinate Synthase (Eukaryotic)
   cis,cis-2-amino-3-(3-oxoprop-1-enyl)but-2-enedioate => H2O + H+ + quinolinate(2-)  (cytoplasm)
   Evidence: PMID 12140278
   Note: SAB mechanism is unclear non-enzymatic

40. Melatonin:NADP oxidoreductase, EC 1.14.14.1
   dioxygen + H+ + NADPH(4-) + melatonin => H2O + NADP(3-) + 6-Hydroxymelatonin  (cytoplasm)
   Genes: CYP2C19 [HGNC:2621] and POR [HGNC:9208] or CYP1A1 [HGNC:2595] and POR [HGNC:9208] or CYP1B1 [HGNC:2597] and POR [HGNC:9208] or CYP1A2 [HGNC:2596] and POR [HGNC:9208]
   Evidence: PMID 15616152
   Note: SAB made up name

41. RE2426
   melatonin + Reduced flavoprotein + dioxygen <=> 6-Hydroxymelatonin + Oxidized flavoprotein + H2O  (cytoplasm)
   Evidence: PMID 12044950

42. RE2128
   formaldehyde + tryptaminium <=> H2O + 1,2,3,4-tetrahydro-beta-carboline  (cytoplasm)
   Evidence: PMID 8891913

43. L-Tryptophan,tetrahydrobiopterin:oxygen oxidoreductase (5-hydroxylating), EC 1.14.16.4
   dioxygen + 5,6,7,8-tetrahydrobiopterin + L-tryptophan => 5-hydroxy-L-tryptophan + 4a-hydroxytetrahydrobiopterin  (cytoplasm)
   Genes: TPH1 [HGNC:12008] or TPH2 [HGNC:20692]
   Evidence: PMID 10727395, 12379098
   Note: SAB unlumped version of TRPHYDRO1

44. 5-Hydroxy-L-tryptophan decarboxy-lyase, EC 4.1.1.28
   H+ + 5-hydroxy-L-tryptophan => CO2 + serotonin(1+)  (cytoplasm)
   Genes: DDC [HGNC:2719]
   Evidence: PMID 1540578

45. 5-Hydroxytryptamine:oxygen oxidoreductase(deaminating)(flavin-containing), EC 1.4.3.4
   H2O + dioxygen + serotonin(1+) => hydrogen peroxide + ammonium + (5-hydroxyindol-3-yl)acetaldehyde  (cytoplasm)
   Genes: MAOA [HGNC:6833] or MAOB [HGNC:6834]
   Evidence: PMID 11134050, 15035803, 8920635, 9653080

46. 5-Hydroxytryptamine:oxygen 2,3-dioxygenase (indole-decyclizing), EC 1.13.11.42
   dioxygen + serotonin(1+) => Formyl-5-hydroxykynurenamine  (cytoplasm)
   Genes: IDO1 [HGNC:6059]
   Evidence: PMID 1061163

47. Acetyl-CoA:aralkylamine N-acetyltransferase, EC 2.3.1.87
   serotonin(1+) + acetyl-CoA(4-) => H+ + coenzyme A(4-) + N-acetylserotonin  (cytoplasm)
   Genes: AANAT [HGNC:19]
   Evidence: PMID 8661026

48. S-Adenosyl-L-homocysteine:N-acetylserotonin O-methyltransferase, EC 2.1.1.4
   S-adenosyl-L-methionine + N-acetylserotonin => H+ + S-adenosyl-L-homocysteine + melatonin  (cytoplasm)
   Genes: ASMT [HGNC:750]
   Evidence: PMID 8397829

49. Melatonin:oxygen 2,3-dioxygenase (indole-decyclizing), EC 1.13.11.42
   dioxygen + melatonin => Formyl-N-acetyl-5-methoxykynurenamine  (cytoplasm)
   Genes: IDO1 [HGNC:6059]
   Evidence: PMID 4814344

50. RE2439
   4 H+ + 3 melatonin + 4 superoxide => 2 H2O + 3 Formyl-N-acetyl-5-methoxykynurenamine  (cytoplasm)
   Evidence: PMID 12044950

51. S-Adenosyl-L-methionine:amine N-methyltransferase (srtn), EC 2.1.1.49
   S-adenosyl-L-methionine + serotonin(1+) => H+ + S-adenosyl-L-homocysteine + N-methylserotonin  (cytoplasm)
   Genes: INMT [HGNC:6069]
   Note: SAB seratonin methyltransferase

52. RE2129
   serotonin(1+) + formaldehyde <=> H2O + 6-Hydroxytetrahydro-beta-carboline  (cytoplasm)
   Evidence: PMID 8891913

53. 5-Hydroxy-L-tryptophan:oxygen 2,3-dioxygenase (indole-decyclizing), EC 1.13.11.52
   dioxygen + 5-hydroxy-L-tryptophan => 5-hydroxy-N-formylkynurenine  (cytoplasm)
   Genes: IDO1 [HGNC:6059]
   Evidence: PMID 10564724
   Note: SAB. The E.C. number 1.13.11.42 has been deleted in 2006. Instead, replaced with E.C. 1.13.11.11 - tryptophan 2,3-dioxygenase. However, E.C. 1.13.11.11 is for the reaction L-tryptophan + O2 = N-formyl-L-kynurenine. For the reaction 5-Hydroxy-L-tryptophan (Cytosol) + O2 (Cytosol) <=> 5-Hydroxy-N-formylkynurenine, E.C. should be 1.13.11.52. Conclusion: Change E.C. to 1.13.11.52 (source: KEGG).

54. L-Tryptophan:oxygen 2,3-oxidoreductase (decyclizing), EC 1.13.11.11
   dioxygen + L-tryptophan => N-formyl-L-kynurenine  (cytoplasm)
   Genes: TDO2 [HGNC:11708] or IDO2 [HGNC:27269] or IDO1 [HGNC:6059]
   Evidence: PMID 8666386

55. N-Formyl-L-kynurenine amidohydrolase, EC 3.5.1.9
   H2O + N-formyl-L-kynurenine => H+ + formate + L-kynurenine  (cytoplasm)
   Genes: AFMID [HGNC:20910]

56. kynureninase, EC 3.7.1.3
   H2O + L-kynurenine => H+ + L-alanine + anthranilate  (cytoplasm)
   Genes: KYNU [HGNC:6469]
   Evidence: PMID 9180257

57. N-Formylanthranilate amidohydrolase Tryptophan metabolism EC:3.5.1.9
   H2O + N-formylanthranilate <=> H+ + formate + anthranilate  (cytoplasm)
   Genes: AFMID [HGNC:20910]
   Evidence: PMID 4140137, 4190298

58. RE2440
   H+ + CO2 + formate + 2 N-acetyl-5-methoxykynuramine => hydrogen peroxide + 2 Formyl-N-acetyl-5-methoxykynurenamine  (cytoplasm)
   Evidence: PMID 12044950

59. L-Formylkynurenine hydrolase, EC 3.7.1.3
   H2O + N-formyl-L-kynurenine => H+ + L-alanine + N-formylanthranilate  (cytoplasm)
   Genes: KYNU [HGNC:6469]
   Note: SAB changed to L form

60. Glutaryl-CoA:(acceptor) 2,3-oxidoreductase (decarboxylating) Fatty acid metabolism EC:1.3.99.7
   H+ + glutaryl-CoA(5-) + coenzyme Q10 => CO2 + crotonoyl-CoA(4-) + ubiquinol-10  (mitochondrion)
   Genes: GCDH [HGNC:4189]
   Evidence: PMID 3081514

61. RE1233, EC 2.6.1.7
   2-oxoglutarate(2-) + L-kynurenine <=> H2O + L-glutamate(1-) + kynurenate  (mitochondrion)
   Genes: AADAT [HGNC:17929] or KYAT3 [HGNC:33238]
   Evidence: PMID 10756023
   Note: IT - fixed proton

62. RE2349, EC 2.6.1.7
   2-oxoglutarate(2-) + 3-hydroxy-L-kynurenine <=> H2O + L-glutamate(1-) + Xanthurenic acid  (mitochondrion)
   Genes: AADAT [HGNC:17929]
   Evidence: PMID 10559215, 8908429
   Note: IT - fixed proton

63. RE1711, EC 1.1.1.1
   NADP(3-) + 5-hydroxytryptophol <=> H+ + NADPH(4-) + (5-hydroxyindol-3-yl)acetaldehyde  (mitochondrion)
   Genes: ADHFE1 [HGNC:16354]
   Evidence: PMID 10336614

64. RE2443, EC 2.5.1.18
   glutathionate(1-) + 3-hydroxykynurenine-O-beta-D-glucoside <=> H2O + glutathionyl-3-hydroxykynurenine glucoside  (cytoplasm)
   Evidence: PMID 10409626

65. RE2443, EC 2.5.1.18
   glutathionate(1-) + 3-hydroxykynurenine-O-beta-D-glucoside <=> H2O + glutathionyl-3-hydroxykynurenine glucoside  (mitochondrion)
   Genes: GSTK1 [HGNC:16906] or GSTZ1 [HGNC:4643] or MGST1 [HGNC:7061]
   Evidence: PMID 10409626

66. RE2476
   D-mannose + L-tryptophan <=> H2O + 1-(1,2,3,4,5-pentahydroxypent-1-yl)-1,2,3,4-tetrahydro-beta-carboline-3-carboxylate  (cytoplasm)
   Evidence: PMID 10493906

67. RE2477
   S-adenosyl-L-methionine + beta-carboline => H+ + S-adenosyl-L-homocysteine + harman  (cytoplasm)
   Evidence: PMID 1528988

68. RE2562, EC 2.1.1.6
   S-adenosyl-L-methionine + 5-hydroxytryptophol => H+ + S-adenosyl-L-homocysteine + 5-methoxytryptophol  (cytoplasm)
   Evidence: PMID 11821057, 7743212

Genes: HAAO, KYAT1, AADAT, DDC, MAOA, MAOB, AOX1, ALDH2, ALDH4A1, ALDH1B1, IDO1, ACAT2, HADHA, HADHB, ACAT1, ASMT, ALDH1A2, ALDH1A1, ALDH3A2, ALDH9A1, ALDH7A1, ECHS1, AUH, ECH1, EHHADH, AFMID, GCDH, HADH, HSD17B10, HSD17B4, KYNU, KMO, CYP2C19, POR, CYP1A1, CYP1B1, CYP1A2, ACMSD, AANAT, INMT, TPH1, TPH2, TDO2, IDO2, AOC2, AOC1, KYAT3, ADHFE1, GSTK1, GSTZ1, MGST1, SLC25A21